EC 3.1.1.19: uronolactonase

Reaction catalysed:
- D-glucurono-6,2-lactone + H2O = D-glucuronate + H(+)
Class: Hydrolases (EC 3.-.-.-) > Acting on ester bonds (EC 3.1.-.-) > Carboxylic ester hydrolases (EC 3.1.1.-)
Rhea reactions: D-glucurono-6,2-lactone + H2O = D-glucuronate + H(+) (RHEA:13337)
